# hsa-let-7i-3p

Organism: Homo sapiens
Source: miRTarBase
Content: experimentally tested microRNA to target interactions; genes are those of the organism named

Repressed targets with strong evidence (1):
- LEF1 (lymphoid enhancer binding factor 1): Luciferase reporter assay, Western blotting, Microarray, qRT-PCR, Flow cytometry; PMID 31753039

Weak evidence from HITS-CLIP, PMID 19536157 (1):
MYOCD

Weak evidence from HITS-CLIP, PMID 27418678 (1):
- KCNB1 (potassium voltage-gated channel subfamily B member 1)

Weak evidence from PAR-CLIP, HITS-CLIP, PMID 21572407 (1):
- FUBP1 (far upstream element binding protein 1)

Weak evidence from PAR-CLIP, PMID 21572407 (2):
- KLHL15 (kelch like family member 15)
- USP48 (ubiquitin specific peptidase 48)

Weak evidence from PAR-CLIP, PMID 23446348 (1):
- PABPN1 (poly(A) binding protein nuclear 1)

Weak evidence from PAR-CLIP, PMID 23592263 (1):
- MXRA7 (matrix remodeling associated 7)

Weak evidence from PAR-CLIP, PMID 24398324 (1):
- ACTB (actin beta)

Weak evidence from PAR-CLIP, PMID 26701625 (1):
- KDM2A (lysine demethylase 2A)

Weak evidence from qRT-PCR, PMID 25815883 (1):
MYBPC3
